MNXR167763: reaction in the MetaNetX namespace

Reaction: NADH (MNXM10) + 3-oxotetradecanedioyl-CoA (MNXM146938) + H(+) (MNXM1) = (3S)-hydroxytetradecanedioyl-CoA (MNXM146018) + NAD(+) (MNXM8)
Mass and charge balanced.
Compounds:
- NADH (MNXM10; chebi:57945), C21H27N7O14P2, charge -2, SMILES NC(=O)C1=CN([C@@H]2O[C@H](COP(=O)([O-])OP(=O)([O-])OC[C@H]3O[C@@H](N4C=NC5=C4N=CN=C5N)[C@H](O)[C@@H]3O)[C@@H](O)[C@H]2O)C=CC1
- 3-oxotetradecanedioyl-CoA (MNXM146938; chebi:77041), C35H53N7O20P3S, charge -5, SMILES CC(C)(COP(=O)([O-])OP(=O)([O-])OC[C@H]1O[C@@H](N2C=NC3=C2N=CN=C3N)[C@H](O)[C@@H]1OP(=O)([O-])[O-])[C@@H](O)C(=O)NCCC(=O)NCCSC(=O)CC(=O)CCCCCCCCCCC(=O)[O-]
- H(+) (MNXM1; mnx:PROTON), H, charge 1, SMILES [H+]
- (3S)-hydroxytetradecanedioyl-CoA (MNXM146018; chebi:77038), C35H55N7O20P3S, charge -5, SMILES CC(C)(COP(=O)([O-])OP(=O)([O-])OC[C@H]1O[C@@H](N2C=NC3=C2N=CN=C3N)[C@H](O)[C@@H]1OP(=O)([O-])[O-])[C@@H](O)C(=O)NCCC(=O)NCCSC(=O)C[C@@H](O)CCCCCCCCCCC(=O)[O-]
- NAD(+) (MNXM8; chebi:57540), C21H26N7O14P2, charge -1, SMILES NC(=O)C1=CC=C[N+]([C@@H]2O[C@H](COP(=O)([O-])OP(=O)([O-])OC[C@H]3O[C@@H](N4C=NC5=C4N=CN=C5N)[C@H](O)[C@@H]3O)[C@@H](O)[C@H]2O)=C1

The same reaction in each source database:
- Rhea 40211: (3S)-hydroxytetradecanedioyl-CoA + NAD(+) = 3-oxotetradecanedioyl-CoA + NADH + H(+)
